A drug

Properties
  Formula: C21H25NO2. HCl
  Exact mass: 359.1652
  Mol weight: 359.89

Efficacy
  Antispasmodic, Muscarinic acetylcholine receptor antagonist

Pathways of the targets
  Calcium signaling pathway (hsa04020)
  cAMP signaling pathway (hsa04024)
  Neuroactive ligand-receptor interaction (hsa04080)
  Cholinergic synapse (hsa04725)
  Salivary secretion (hsa04970)
  Gastric acid secretion (hsa04971)
  Pancreatic secretion (hsa04972)

Class
  Neuropsychiatric agent
  DG01491  Muscarinic cholinergic receptor antagonist
  Gastrointestinal agent
  DG01975  Agents for peptic ulcer

This drug is Piperidolate hydrochloride (JAN).
KEGG drug D01165
Also called: Dactil (TN)

Classification
  Anatomical Therapeutic Chemical (ATC) classification > A ALIMENTARY TRACT AND METABOLISM > A03 DRUGS FOR FUNCTIONAL GASTROINTESTINAL DISORDERS > A03A DRUGS FOR FUNCTIONAL GASTROINTESTINAL DISORDERS > A03AA Synthetic anticholinergics, esters with tertiary amino group > A03AA30 Piperidolate
  Therapeutic category of drugs in Japan > 1  Agents affecting nervous system and sensory organs > 12  Agents affecting peripheral nervous system > 124  Antispasmodics > 1249  Others
  Drug groups > Neuropsychiatric agent > DG01491  Muscarinic cholinergic receptor antagonist > DG00034  Piperidolate
  Drug groups > Gastrointestinal agent > DG01975  Agents for peptic ulcer > DG00034  Piperidolate
  Target-based classification of drugs > G Protein-coupled receptors > Rhodopsin family > Acetylcholine (muscarinic) > CHRM

Comment
  Therapeutic category: 1249
  ATC code: A03AA30
  Chemical structure group: DG00034
  Product (DG00034): D01165<JP>

Cross-references
  CAS: 129-77-1
  PubChem: 7848228
  ChEBI: 32007
  LigandBox: D01165
  J-GLOBAL: J2.210.677E
